AGPS: pathway-derived functional interactions
Reactome functional interaction network. Organism: Homo sapiens.

AGPS is acted on by [catalysis] TYSND1.
AGPS is functionally linked, without direction, to [same complex, shared input] PEX10, PEX12, PEX13, PEX14, PEX2, PEX5, PEX7.
AGPS is functionally linked, without direction, to [same complex] GNPAT.